SCNN1G: pathway-derived functional interactions
Reactome functional interaction network. Organism: Homo sapiens.

SCNN1G is acted on by [activation] WNK1, WNK2, WNK3, WNK4.
SCNN1G is acted on by [catalysis] NEDD4L, RAF1, SGK1, SGK2, SGK3, TSC22D3, WWP1.
SCNN1G is functionally linked, without direction, to [same complex] SCNN1A, SCNN1B, SCNN1D.
SCNN1G is functionally linked, without direction, to [shared input] RPS27A, UBA52, UBB, UBC.